YKR018C (SGD:S000001726)
Organism: Saccharomyces cerevisiae S288C
Type: Gene Ontology causal activity model

Annotated activities:
- YKR018C has no recorded biological process [GO_REF:0000015]
- YKR018C has no recorded molecular function [GO_REF:0000015]
Other statements:
- YKR018C (located in cytoplasm) [PMID 14562095]
- YKR018C (located in nucleus) [PMID 14562095]